Pathway figure: The dynamic regulation of NAD metabolism in mitochondria
Paper: The dynamic regulation of NAD metabolism in mitochondria. Liana Roberts Stein, et al. Trends Endocrinol Metab. ;23(9):420-428. PMC3683958, F3
Text mining of the figure suggests these Homo sapiens genes: NAMPT, NRK, PNP
Text mining of the figure suggests these Mus musculus genes: nr, Nampt, Nrk, Pnp

Caption: Mammalian NAD biosynthesis can occur from de novo synthesis from tryptophan (TRP) as well as conversion of the vitamin B3 precursors nicotinamide (NAM) or nicotinic acid (NA) or nicotinamide riboside (NR). These four pathways generate common downstream intermediates, as denoted by the dotted green arrows. Usage of each pathway varies in different tissues/organs. See for details.
